Illustration of N-glycan building rescue by UDP-GlcNAc under glucose scarcity
The hexosamine pathway and coat complex II promote malignant adaptation to nutrient scarcity. Helena Dragic, et al. Life Sci Alliance. 2022 Jul;5(7):e202101334. PMC9008580, F9

(Left hand) In glucose sufficient condition, substrates are provided to produce UDP-GlcNAc and GDP-Man, two nucleotide sugars necessary for the building of N-glycans in the ER. Building of N-glycans and their transfer onto newly synthesized proteins (wavy line), including epidermal growth factor receptor, enhances proper protein folding allowing their transport via COPII vesicle to Golgi and plasma membrane. (Right hand) Glucose shortage reduces GDP-Man levels, whereas those of hexosamine biosynthetic pathway’s terminal metabolite are better maintained. This persisting UDP-GlcNAc pool is actively used to initiate N-glycan building, leading to incomplete N-glycan precursors that are nonetheless transferred onto protein. Proteins bearing only GlcNAc2 structures (chitobiose) are likely degraded (). However, maintained UDP-GlcNAc production also promotes chitobiose elongation by mannoses, through yet unclear mechanisms, rescuing some protein folding. This adaptive mechanism (marked in red), together with a selective increase in COPII transport, unlocks protein transport to the cell surface and promotes an epidermal growth factor receptor-dependent cellular protective function.
